Transcription factor: GATA1 (GATA binding protein 1)
Organism: Homo sapiens
Source: TRRUST v2
Content: regulatory links found by sentence-based text mining and checked by hand

Activated targets (19):
- AGGF1 (angiogenic factor with G-patch and FHA domains 1): PMID 19556247
- BACH1 (BTB domain and CNC homolog 1): PMID 16492768
- BST2 (bone marrow stromal cell antigen 2): PMID 16249385
- CDA (cytidine deaminase): PMID 14744791
- CDC6 (cell division cycle 6): PMID 22871742
- CYBB (cytochrome b-245 beta chain): PMID 10734088
- DICER1 (dicer 1, ribonuclease III): PMID 23426981
- EPOR (erythropoietin receptor): PMID 16471262, 23577103, 7659529, 8513868
- FCER1A (Fc epsilon receptor Ia): PMID 11971001, 24639354
- GATA1 (GATA binding protein 1): PMID 16492768, 17628529, 20542454
- GP1BB (glycoprotein Ib platelet subunit beta): PMID 8703016, 11418466
- GP6 (glycoprotein VI platelet): PMID 12377757
- GP9 (glycoprotein IX platelet): PMID 15466856, 11418466, 20564185
- GYPB (glycophorin B (MNS blood group)): PMID 1396593
- MPL (MPL proto-oncogene, thrombopoietin receptor): PMID 15466856
- PF4 (platelet factor 4): PMID 12609849
- PRG2 (proteoglycan 2, pro eosinophil major basic protein): PMID 10438731, 12202480
- TBXA2R (thromboxane A2 receptor): PMID 18698092
- WT1 (WT1 transcription factor): PMID 19212333, 10360378

Repressed targets (7):
- DACH1 (dachshund family transcription factor 1): PMID 22902925
- ZNF268 (zinc finger protein 268): PMID 22235304
- HEMGN (hemogen): PMID 18599389, 20564185
- SPI1 (Spi-1 proto-oncogene): PMID 10753833
- CBFB (core-binding factor subunit beta): PMID 19825991
- CEBPA (CCAAT enhancer binding protein alpha): PMID 19825991
- PTGFR (prostaglandin F receptor): PMID 14746914

Targets reported both ways (1):
- EPO (erythropoietin): PMID 16471262, 8677751

Targets, direction not stated (30):
- ALAS2 (5'-aminolevulinate synthase 2): PMID 23935018
- BACE1 (beta-secretase 1): PMID 12815710
- BDKRB1 (bradykinin receptor B1): PMID 10842322
- CCR3 (C-C motif chemokine receptor 3): PMID 22217447
- COPS5 (COP9 signalosome subunit 5): PMID 21689417
- DPYSL2 (dihydropyrimidinase like 2): PMID 15207709
- F13A1 (coagulation factor XIII A chain): PMID 10037697
- FLI1 (Fli-1 proto-oncogene, ETS transcription factor): PMID 10523830
- FURIN (furin, paired basic amino acid cleaving enzyme): PMID 12411321
- GFI1B (growth factor independent 1B transcriptional repressor): PMID 19965638, 20564185
- GNAS (GNAS complex locus): PMID 11418466
- HBA1 (hemoglobin subunit alpha 1): PMID 12609092, 20564185
- HBA2 (hemoglobin subunit alpha 2): PMID 12609092, 20564185
- HBB (hemoglobin subunit beta): PMID 15833715, 20564185
- HBE1 (hemoglobin subunit epsilon 1): PMID 8423810
- HBG1 (hemoglobin subunit gamma 1): PMID 12609092, 16200778, 2336386
- IFNG (interferon gamma): PMID 12836278
- IL33R (interleukin 33 receptor): PMID 22865859
- ITGA2B (integrin subunit alpha 2b): PMID 8408012
- KLF1 (KLF transcription factor 1): PMID 18487511, 20564185
- LTBP4 (latent transforming growth factor beta binding protein 4): PMID 23741501
- MUC1 (mucin 1, cell surface associated): PMID 17078870
- NFE2 (nuclear factor, erythroid 2): PMID 20564185
- PBXIP1 (PBX homeobox interacting protein 1): PMID 22187427
- PPOX (protoporphyrinogen oxidase): PMID 18191920
- RUNX1 (RUNX family transcription factor 1): PMID 16628190
- SEMG1 (semenogelin 1): PMID 18602691
- SMAD1 (SMAD family member 1): PMID 22036566
- ST2 (suppression of tumorigenicity 2): PMID 22865859
- TAL1 (TAL bHLH transcription factor 1, erythroid differentiation factor): PMID 8058326
